Category: Anion Exchanger (AE)
Organism: Homo sapiens
Source: TCDB, family

Members (10):
SLC4A1, SLC4A10, SLC4A11, SLC4A2, SLC4A3, SLC4A4, SLC4A5, SLC4A7, SLC4A8, SLC4A9